Organism: Homo sapiens
Source: CORUM
Cell line: XXVI muscle cells
Purification: coimmunoprecipitation
Reference: PMID 10464311

Subunits (2):
- ITGA11 (integrin subunit alpha 11): Integrin alpha-11
- ITGB1 (integrin subunit beta 1): Integrin beta-1

Complex: ITGA11-ITGB1 complex
Synonyms: alpha11-beta1 integrin complex
Functions: protein binding; cell adhesion; integrin complex; cell migration
